MNXR111813: R08258

Reaction: 4-Amino-1-piperidinecarboxylic acid (MNXM10169) + SN-38 (MNXM735019) = NPC (MNXM5857) + H2O (WATER)
Mass and charge balanced.
Compounds:
- 4-Amino-1-piperidinecarboxylic acid (MNXM10169; chebi:231990), C6H12N2O2, charge 0, SMILES NC1CCN(C(=O)O)CC1
- SN-38 (MNXM735019; chebi:8988), C22H20N2O5, charge 0, SMILES CCC1=C2C=C(O)C=CC2=NC2=C1CN1C(=O)C3=C(C=C21)[C@@](O)(CC)C(=O)OC3
- NPC (MNXM5857; chebi:80552), C28H30N4O6, charge 0, SMILES CCC1=C2CN3C(=O)C4=C(C=C3C2=NC2=CC=C(OC(=O)N3CCC(N)CC3)C=C21)[C@@](O)(CC)C(=O)OC4
- H2O (WATER; mnx:WATER), H2O, charge 0, SMILES [H]O[H]
EC numbers: 3.1.1.1 (carboxylesterase)

The same reaction in each source database:
- KEGG R08258: NPC + H2O <=> SN-38 + 4-Amino-1-piperidinecarboxylic acid
- ModelSEED rxn12030 (R08258): H2O + NPC = H+ + SN-38 + 4-Amino-1-piperidinecarboxylic acid
